Reaction: Phosphate + D-Xylulose 5-phosphate <-> D-Glyceraldehyde 3-phosphate + H2O + Acetyl phosphate (SABIO-RK)

Lactobacillus plantarum: fructose-6-phosphate phosphoketolase (EC 4.1.2.22), lp_3551 (Q88S87). Source: Cloning, expression, purification, cofactor requirements, and steady state kinetics of phosphoketolase-2 from Lactobacillus plantarum (PMID 18430452).
  D-Xylulose 5-phosphate + Phosphate => Acetyl phosphate + H2O + D-Glyceraldehyde 3-phosphate; rate law Ping Pong Bi Bi; recombinant; pH 6, 37 °C; Km(Phosphate) 0.0075 ± 0.0013 M, concentration(Phosphate) 0.003 to 0.054 M, Vmax 6.833e-05 ± 6.667e-06 katal g^-1, Km(D-Xylulose 5-phosphate) 0.0036 ± 0.0006 M, concentration(D-Xylulose 5-phosphate) 0.0012 to 0.0093 M